TREM2: Keeping Pace With Immune Checkpoint Inhibitors in Cancer Immunotherapy
TREM2: Keeping Pace With Immune Checkpoint Inhibitors in Cancer Immunotherapy. Hui Qiu, et al. Front Immunol. 2021;12:716710. PMC8446424, F2

The diagrammatic view of TREM2 signaling pathway. Once TREM2 binding to one of its ligands such as bacterial products, DNA, LDL, Apo E and Aβ, the TREM2 signaling pathway was propagated through the interaction of TREM2 and DAP12/DAP10 via oppositely charged residues, thus resulting in the tyrosine phosphorylation of DAP12/DAP10 within its ITAMs by Src tyrosine kinases, then SYK was recruited and phosphorylated by the ITAM regions to activate some downstream signaling molecules such as PI3K, Akt, mTOR, p38 MAPKs, ERK, JNK and β-catenin.

Automatic matches of the figure's words to Homo sapiens gene names (unchecked): TREM2, SYK, CTNNB1, MTOR
